A molecular map in Homo sapiens.

Reactions and influences:
- Histamin activates HRH1 [endothelialcell] (PMID 24570946)
- Histamin activates HRH2 [smoothmusclecell] (PMID 21071698)
- HRH1 [endothelialcell] activates PLC [endothelialcell] (PMID 23389236)
- PIP2 [endothelialcell] => IP3 [endothelialcell] (catalysed by PLC [endothelialcell]; PMID 25343148)
- PIP2 [endothelialcell] => DAG [endothelialcell] (catalysed by PLC [endothelialcell]; PMID 25343148)
- IP3 [endothelialcell] activates ITPR (ITPR1, ITPR2, ITPR3) [endothelialcell] (PMID 25646377)
- ITPR (ITPR1, ITPR2, ITPR3) [endothelialcell] activates Ca2+ [endothelialcell] (PMID 25646377)
- Ca2+ [endothelialcell] activates NOS3 [endothelialcell] (PMID 23954998, 14710525)
- Ca2+ [endothelialcell] activates CALM1 [endothelialcell] (PMID 25646377)
- L-Arginin [endothelialcell] => NO [endothelialcell] (catalysed by NOS3 [endothelialcell]; PMID 14710525)
- NO [endothelialcell] => NO [smoothmusclecell] (transport; PMID 14710525)
- NO [smoothmusclecell] activates sGCY [smoothmusclecell] (PMID 14710525)
- GTP [smoothmusclecell] => cGMP [smoothmusclecell] (catalysed by sGCY [smoothmusclecell], NPR1 [smoothmusclecell], NPR2 [smoothmusclecell]; PMID 25646377)
- cGMP [smoothmusclecell] activates PRKG1 [smoothmusclecell] (PMID 25646377)
- cGMP [smoothmusclecell] => GTP [smoothmusclecell] (catalysed by PDE2A [smoothmusclecell]; PMID 23824760)
- PRKG1 [smoothmusclecell] activates MLCP (PPP1R12A, PPP1CA, PPP1CB, PPP1CC) [smoothmusclecell] (PMID 23824760)
- PRKG1 [smoothmusclecell] activates Potassium Channels (KCNMB4, KCNMB1, KCNMB2, KCNMA1) [smoothmusclecell] (PMID 28333380)
- PRKG1 [smoothmusclecell] activates MRVI1 [smoothmusclecell] (PMID 10724174)
- MLCP (PPP1R12A, PPP1CA, PPP1CB, PPP1CC) [smoothmusclecell] activates tissue homeostasis [smoothmusclecell] (PMID 25646377)
- MLCP (PPP1R12A, PPP1CA, PPP1CB, PPP1CC) [smoothmusclecell] inhibits vasoconstriction [smoothmusclecell] (PMID 25646377)
- MLCP (PPP1R12A, PPP1CA, PPP1CB, PPP1CC) [smoothmusclecell] activates vasodilation [smoothmusclecell] (PMID 25646377)
- Potassium Channels (KCNMB4, KCNMB1, KCNMB2, KCNMA1) [smoothmusclecell] activates membrane hyperpolarization [smoothmusclecell] (PMID 28333380)
- membrane hyperpolarization [smoothmusclecell] inhibits VOC (CACNA1F, CACNA1D, CACNA1C, CACNA1S) [smoothmusclecell] (PMID 28333380)
- VOC (CACNA1F, CACNA1D, CACNA1C, CACNA1S) [smoothmusclecell] activates Ca2+ [smoothmusclecell] (PMID 28333380)
- Ca2+ [smoothmusclecell] activates CALM1 [smoothmusclecell] (PMID 25646377)
- CALM1 [smoothmusclecell] activates MYLK [smoothmusclecell] (PMID 22679221)
- MYLK [smoothmusclecell] activates tissue homeostasis [smoothmusclecell] (PMID 25646377)
- MYLK [smoothmusclecell] activates vasoconstriction [smoothmusclecell] (PMID 25646377)
- MYLK [smoothmusclecell] inhibits vasodilation [smoothmusclecell] (PMID 25646377)
- MRVI1 [smoothmusclecell] inhibits ITPR (ITPR1, ITPR2, ITPR3) [smoothmusclecell] (PMID 10724174)
- ITPR (ITPR1, ITPR2, ITPR3) [smoothmusclecell] activates Ca2+ [smoothmusclecell] (PMID 22679221)
- CALM1 [endothelialcell] activates MYLK [endothelialcell] (PMID 16870827)
- MYLK [endothelialcell] activates positive regulation of vascular permeability [endothelialcell] (PMID 16151546)
- DAG [endothelialcell] activates PRKC [endothelialcell] (PMID 25646377, 25343148)
- PRKC [endothelialcell] activates RAS [endothelialcell] (PMID 12730099)
- RAS [endothelialcell] activates RAF1 [endothelialcell] (PMID 11942415)
- RAF1 [endothelialcell] activates MEK [endothelialcell] (PMID 23209152)
- MEK [endothelialcell] activates ERK1_2 [endothelialcell] (PMID 23209152)
- ERK1_2 [endothelialcell] activates PLA2G4A [endothelialcell] (PMID 11279537)
- PLA2G4A [endothelialcell] activates AA [endothelialcell] (PMID 14710525)
- AA [endothelialcell] => PGI2 [endothelialcell] (catalysed by PTGS2 [endothelialcell]; PMID 14710525)
- AA [endothelialcell] => PGE2 [endothelialcell] (catalysed by PTGS2 [endothelialcell]; PMID 18682561)
- PGI2 [endothelialcell] activates PTGIR [smoothmusclecell] (PMID 21071698)
- PTGIR [smoothmusclecell] activates ADCY [smoothmusclecell] (PMID 22679221)
- ATP [smoothmusclecell] => cyclic AMP [smoothmusclecell] (catalysed by ADCY [smoothmusclecell]; PMID 27187360)
- cyclic AMP [smoothmusclecell] activates PKA [smoothmusclecell] (PMID 27187360)
- cyclic AMP [smoothmusclecell] => ATP [smoothmusclecell] (catalysed by PDE2A [smoothmusclecell], PDE3A [smoothmusclecell], S1PR1 [smoothmusclecell]; PMID 27270174, 28626422)
- PKA [smoothmusclecell] activates Potassium Channels (KCNMB4, KCNMB1, KCNMB2, KCNMA1) [smoothmusclecell] (PMID 28333380)
- PKA [smoothmusclecell] inhibits ITPR (ITPR1, ITPR2, ITPR3) [smoothmusclecell] (PMID 22679221)
- PKA [smoothmusclecell] inhibits MYLK [smoothmusclecell] (PMID 14710525)
- HRH2 [smoothmusclecell] activates ADCY [smoothmusclecell] (PMID 11027510)
- AA [healthyendothelial] => PGI2 [healthyendothelial] (catalysed by PTGS2 [healthyendothelial]; PMID 14710525)
- PGI2 [healthyendothelial] => PGI2 [secreted] (transport)
- PGI2 [secreted] activates PTGIR [smoothmusclecell] (PMID 21071698)
- PGI2 [secreted] => PTGIR [platelet] (PMID 26635408)
- PTGIR [platelet] activates ADCY [platelet] (PMID 21071698)
- ATP [platelet] => cyclic AMP [platelet] (catalysed by ADCY [platelet]; PMID 26635408)
- cyclic AMP [platelet] activates PKA [platelet] (PMID 27187360)
- PKA [platelet] inhibits Ca2+ [platelet] (PMID 22679221)
- Ca2+ [platelet] may activate platelet activation [platelet] (PMID 21071698)
- Ca2+ [platelet] may activate platelet aggregation [platelet] (PMID 21071698)
- Ca2+ [platelet] activates RASGRP2 [platelet] (PMID 21071698)
- Ca2+ [platelet] activates NOS3 [platelet] (PMID 14710525)
- RASGRP2 [platelet] activates RAP [platelet] (PMID 21071698)
- L-Arginin [platelet] => NO [platelet] (catalysed by NOS3 [platelet]; PMID 14710525)
- NO [platelet] may activate PRKG1 [platelet] (PMID 11433215, 22234696)
- NO [platelet] activates sGCY [platelet] (PMID 14710525)
- PRKG1 [platelet] may activate Soluble guanylyl cyclases (GUCY1A1, GUCY1A2, GUCY1B1, GUCY1B2) [platelet] (PMID 11433215)
- PRKG1 [platelet] activates MRVI1 [platelet] (PMID 10724174)
- GTP [platelet] => cGMP [platelet] (catalysed by Soluble guanylyl cyclases (GUCY1A1, GUCY1A2, GUCY1B1, GUCY1B2) [platelet], sGCY [platelet]; PMID 11433215, 25646377)
- cGMP [platelet] activates PRKG1 [platelet] (PMID 25646377)
- cGMP [platelet] activates MAPKs [platelet] (PMID 21071698)
- cGMP [platelet] => GTP [platelet] (PMID 23824760)
- MAPKs [platelet] activates PLA2G4A [platelet] (PMID 21071698)
- PLA2G4A [platelet] activates AA [platelet] (PMID 14710525)
- AA [platelet] => PGH2 [platelet] (catalysed by PTGS1 [platelet]; PMID 2960148)
- PGH2 [platelet] => TXA2 [platelet] (catalysed by TBXAS1 [platelet]; PMID 2960148)
- TXA2 [platelet] => TXA2 [secreted] (transport; catalysed by platelet degranulation [platelet]; PMID 17158345)
- TXA2 [secreted] activates TBXA2R [smoothmusclecell] (PMID 20543887)
- TXA2 [secreted] => TBXA2R [platelet] (PMID 26635408)
- TBXA2R [smoothmusclecell] activates PLC [smoothmusclecell] (PMID 20543887)
- PIP2 [smoothmusclecell] => IP3 [smoothmusclecell] (catalysed by PLC [smoothmusclecell]; PMID 25343148)
- PIP2 [smoothmusclecell] => DAG [smoothmusclecell] (catalysed by PLC [smoothmusclecell]; PMID 25343148)
- IP3 [smoothmusclecell] activates Ca2+ [smoothmusclecell] (PMID 25646377)
- DAG [smoothmusclecell] activates PKC [smoothmusclecell] (PMID 25646377)
- PKC [smoothmusclecell] activates PPP1R14A [smoothmusclecell] (PMID 25646377)
- PPP1R14A [smoothmusclecell] inhibits MLCP (PPP1R12A, PPP1CA, PPP1CB, PPP1CC) [smoothmusclecell] (PMID 25646377)
- TBXA2R [platelet] activates PLC [platelet] (PMID 17158345)
- PIP2 [platelet] => IP3 [platelet] (catalysed by PLC [platelet]; PMID 25343148)
- PIP2 [platelet] => DAG [platelet] (catalysed by PLC [platelet]; PMID 25343148)
- IP3 [platelet] activates Ca2+ [platelet] (PMID 25646377)
- DAG [platelet] activates PKC [platelet] (PMID 25646377)
- DAG [platelet] activates RASGRP2 [platelet] (PMID 21071698)
- PKC [platelet] activates APBB1IP [platelet] (PMID 21071698)
- PKC [platelet] activates platelet degranulation [platelet] (PMID 21071698)
- ATP [platelet] => ATP [secreted] (transport; catalysed by platelet degranulation [platelet]; PMID 17158345)
- Serotonin [platelet] => Serotonin [secreted] (transport; catalysed by platelet degranulation [platelet]; PMID 29560259)
- S1P [platelet] => S1P [secreted] (transport; catalysed by platelet degranulation [platelet]; PMID 25954148)
- ADP [platelet] => ADP [secreted] (transport; catalysed by platelet degranulation [platelet]; PMID 17158345)
- ATP [secreted] activates P2RX1 [smoothmusclecell] (PMID 21071698)
- ATP [secreted] activates P2RX1 [platelet] (PMID 21071698)
- P2RX1 [smoothmusclecell] activates Ca2+ [smoothmusclecell] (PMID 11435708)
- P2RX1 [platelet] activates Ca2+ [platelet] (PMID 11435708)
- Serotonin [secreted] activates HTR7 [smoothmusclecell] (PMID 21071698)
- HTR7 [smoothmusclecell] activates ADCY [smoothmusclecell] (PMID 29116249)
- S1P [secreted] activates S1PR1 [smoothmusclecell] (PMID 25954148)
- S1P [secreted] activates S1PR3 [smoothmusclecell] (PMID 25954148)
- S1P [secreted] activates S1PR2 [smoothmusclecell] (PMID 25954148)
- S1PR3 [smoothmusclecell] activates G12/13 [smoothmusclecell] (PMID 28626422)
- S1PR3 [smoothmusclecell] activates PLC [smoothmusclecell] (PMID 28626422)
- G12/13 [smoothmusclecell] => RHOA [smoothmusclecell] (PMID 18814923)
- RHOA [smoothmusclecell] activates ROCK [smoothmusclecell] (PMID 25320513)
- ROCK [smoothmusclecell] activates PPP1R14A [smoothmusclecell] (PMID 25646377)
- S1PR2 [smoothmusclecell] activates G12/13 [smoothmusclecell] (PMID 28626422)
- S1PR2 [smoothmusclecell] activates PLC [smoothmusclecell] (PMID 28626422)
- ADP [secreted] activates P2RY12 [platelet] (PMID 21071698)
- ADP [secreted] activates P2RY1 [platelet] (PMID 21071698)
- P2RY12 [platelet] activates Ca2+ [platelet] (PMID 17158345)
- P2RY1 [platelet] activates PLC [platelet] (PMID 17158345)
- MRVI1 [platelet] inhibits ITPR (ITPR1, ITPR2, ITPR3) [platelet] (PMID 10724174)
- ITPR (ITPR1, ITPR2, ITPR3) [platelet] activates Ca2+ [platelet] (PMID 22679221)
- L-Arginin [healthyendothelial] => NO [healthyendothelial] (catalysed by NOS3 [healthyendothelial]; PMID 14710525)
- NO [healthyendothelial] => NO [smoothmusclecell] (transport; PMID 14710525)
- NO [healthyendothelial] => NO [platelet] (transport)
- RAP1GDS1 [smoothmusclecell] activates RHOA [smoothmusclecell] (PMID 11948427)
- ARHGAP42 [smoothmusclecell] inhibits RHOA [smoothmusclecell] (PMID 28584191)
- SMTNL1 [smoothmusclecell] inhibits MLCP (PPP1R12A, PPP1CA, PPP1CB, PPP1CC) [smoothmusclecell] (PMID 30679490)
- ECE1 [healthyendothelial] activates Endothelin (EDN3, EDN1, EDN2) [healthyendothelial] (PMID 7864876)
- Endothelin (EDN3, EDN1, EDN2) [healthyendothelial] => Endothelin (EDN3, EDN1, EDN2) [secreted] (transport)
- Endothelin (EDN3, EDN1, EDN2) [secreted] activates EDNRA [smoothmusclecell] (PMID 18436225)
- EDNRA [smoothmusclecell] activates PLC [smoothmusclecell] (PMID 18436225)
- PLA2G4A [healthyendothelial] activates AA [healthyendothelial] (PMID 14710525)
- Thrombin => TBXA2R [platelet] (PMID 26635408)
- SLC8A1 [smoothmusclecell] inhibits Ca2+ [smoothmusclecell] (PMID 28212796)
- Subendothelial Collagen activates vWF (PMID 21071698)
- Subendothelial Collagen activates GP6 [platelet] (PMID 21071698)
- vWF activates GPIb-IX-V [platelet] (PMID 21071698)
- GPIb-IX-V [platelet] activates PI3K [platelet] (PMID 21071698)
- PI3K [platelet] activates PLC [platelet] (PMID 21071698)
- PI3K [platelet] activates AKT1 [platelet] (PMID 21071698)
- AKT1 [platelet] activates NOS3 [platelet] (PMID 21071698)
- GP6 [platelet] activates PI3K [platelet] (PMID 21071698)
- ADORA2 [smoothmusclecell] activates ADCY [smoothmusclecell] (PMID 14710525)
- Bradykinin activates BDKRB2 [endothelialcell] (PMID 23389236)
- BDKRB2 [endothelialcell] activates PLA2G4A [endothelialcell] (PMID 14710525)
- BDKRB2 [endothelialcell] activates NOS3 [endothelialcell] (PMID 23389236)
- Substance P activates TACR1 [smoothmusclecell] (PMID 24382888)
- Substance P activates TACR2 [smoothmusclecell] (PMID 24382888)
- TACR1 [smoothmusclecell] activates PLC [smoothmusclecell] (PMID 24382888)
- TACR2 [smoothmusclecell] activates PLC [smoothmusclecell] (PMID 24382888)
- ALOX12 [endothelialcell] inhibits PGE2 [endothelialcell] (PMID 18559988)
- APBB1IP:RAP [cytosol] activates RAP:RIAM [platelet] (PMID 21071698)
- RAP:RIAM [platelet] activates MAPKs [platelet] (PMID 21071698)

Genes: NOS3, PTGS2, HSPG2, CALM1, MYLK, RAP1GDS1, RHOA, ARHGAP42, PRRT2, PPP1R14A, PDE2A, PDE3A, IRAG1, PRKG1, SMTNL1, ECE1, PLA2G4A, GP1BB, GP1BA, GP9, GP5, SLC8A1, P2RX1, RASGRP2, P2RY1, P2RY12, RAP1A, RAP1B, APBB1IP, ROCK1, ROCK2, GUCY1A1, GUCY1A2, ADORA2A, ADORA2B, AKT1, PTGS1, TBXAS1, ALOX12, RAF1, MAP2K7, ITPR1, ITPR2, ITPR3, KCNMB4, KCNMB1, KCNMB2, KCNMA1, CACNA1F, CACNA1D, CACNA1C, CACNA1S, PPP1R12A, PPP1CA, PPP1CB, PPP1CC, EDN3, EDN1, EDN2, GUCY1B1, GUCY1B2

Small molecules and drugs: Ca2+, NO, Histamin, PGI2, L-Arginin, IP3, PIP2, DAG, ATP, cyclic AMP, cGMP, GTP, Serotonin, TXA2, S1P, Thrombin, ADP, PGH2, Bradykinin, Substance P, PGE2, AA

Outcomes and processes: positive regulation of vascular permeability, vasodilation, platelet degranulation, vasoconstriction, platelet aggregation, membrane hyperpolarization, tissue homeostasis, platelet activation

Map: Vasoconstriction vasodilation and permeability
Atlas of Inflammation Resolution.